Phosphatidylserines
Rodentia, Comparative Toxicogenomics Database, MeSH D010718

Effects on cell and tissue processes:
- Phosphatidylserines affects the reaction [Calcium promotes the reaction [Chlordan results in increased protein kinase C activity]], in Brain (PMID 2706741)
- Phosphatidylserines affects the reaction [Calcium promotes the reaction [Tetradecanoylphorbol Acetate results in increased protein kinase C activity]], in Brain (PMID 2706741)
